cytokine
Organism: Homo sapiens
Source: Baccin2019, functional category of intercellular communication
Parent category: receptor

Members (76):
, ACVR1, ACVR1B, ACVR1C, ACVR2A, ACVR2B, ACVRL1, BMPR1A, BMPR1B, BMPR2, CD27, CD63, CNTFR, CSF1R, CSF2RA, CSF2RB, CSF3R, EDNRA, EDNRB, EGFR, ERBB3, FAS, FGFR1, FGFRL1, FXYD6, FZD1, FZD10, FZD2, FZD3, FZD4, FZD5, FZD6, FZD7, FZD8, FZD9, GPC4, HJV, IFNAR1, IFNAR2, IFNGR1, IFNLR1, IL27RA, IL3RA, IL6ST, IL7R, KDR, KIT, LGR4, LIFR, LRP5
LTBR, MARCO, NRP1, ROR1, ROR2, RYK, SDC1, SDC2, SDC3, TGFBR1, TGFBR2, TNFRSF10A, TNFRSF10B, TNFRSF11A, TNFRSF11B, TNFRSF12A, TNFRSF13B, TNFRSF13C, TNFRSF14, TNFRSF17, TNFRSF18, TNFRSF1A, TNFRSF1B, TNFRSF21, TNFRSF8, TNFRSF9